EC 3.1.1.56, methylumbelliferyl-acetate deacetylase (SABIO-RK enzyme)
Other names: 4-methylumbelliferyl-acetate acylhydrolase; esterase D
Class: Hydrolases > Acting on ester bonds > Carboxylic ester hydrolases

Reactions measured:
- H2O + 4-Methylumbelliferyl acetate <-> Acetate + 4-Methylumbelliferone